Organism: Homo sapiens

Regulation collected from pathway and interaction resources:
hsa-miR-378;hsa-miR-378* targets the mRNA of [this gene product] [ncRDeathDB; PMID 25328987]
hsa-miR-378a-3p targets the mRNA of [this gene product] [ncRDeathDB; PMID 25328987]
hsa-miR-378b targets the mRNA of [this gene product] [ncRDeathDB; PMID 25328987]
hsa-miR-378c targets the mRNA of [this gene product] [ncRDeathDB; PMID 25328987]
hsa-miR-378d targets the mRNA of [this gene product] [ncRDeathDB; PMID 25328987]
hsa-miR-378e targets the mRNA of [this gene product] [ncRDeathDB; PMID 25328987]
hsa-miR-378f targets the mRNA of [this gene product] [ncRDeathDB; PMID 25328987]
hsa-miR-378g targets the mRNA of [this gene product] [ncRDeathDB; PMID 25328987]
hsa-miR-378h targets the mRNA of [this gene product] [ncRDeathDB; PMID 25328987]
hsa-miR-378i targets the mRNA of [this gene product] [ncRDeathDB; PMID 25328987]
hsa-miR-378j targets the mRNA of [this gene product] [ncRDeathDB; PMID 25328987]
Binding partners, no direction known: PRPF19 [HINT, IntAct, Lit-BM-17; PMID 29301961, 33961781, 22365833]

Intercellular roles and location: intracellular

Target: CDC40
Identifier: O60508
Protein name: Pre-mRNA-processing factor 17